Relations of Homo sapiens TTLL9 in Comparative Toxicogenomics Database, through Pathway Commons
Pathway Commons computed the links between genes from records about chemicals. Many just mean that two genes share a chemical or a treatment in the cited papers.

TTLL9 is affected by CGP 52608 [PMID 28238834]; aristolochic acid A [PMID 33212167]; benzo[a]pyrene [PMID 27901495]; bisphenol A [PMID 32028606]; valproic acid [PMID 29154799].
TTLL9 is in a complex with RORA.